Organism: Homo sapiens
Category: Drug Action

Compounds and other labels in the diagram:
Pramipexole

Pathway: Pramipexole Drug Metabolism Action Pathway (PW144538)